3-hydroxy-L-kynurenine(out) + L-tryptophan(in) = 3-hydroxy-L-kynurenine(in) + L-tryptophan(out)
Rhea reaction RHEA:71187

Left side:
- 3-hydroxy-L-kynurenine [3-hydroxy-L-kynurenine zwitterion] (outside): CHEBI:58125; formula C10H12N2O4, charge 0; SMILES Nc1c(O)cccc1C(=O)C[C@H]([NH3+])C(=O)[O-]
- L-tryptophan [L-tryptophan zwitterion] (inside): CHEBI:57912; formula C11H12N2O2, charge 0; SMILES [NH3+][C@@H](Cc1c[nH]c2ccccc12)C(=O)[O-]
Right side:
- 3-hydroxy-L-kynurenine [3-hydroxy-L-kynurenine zwitterion] (inside): CHEBI:58125; formula C10H12N2O4, charge 0; SMILES Nc1c(O)cccc1C(=O)C[C@H]([NH3+])C(=O)[O-]
- L-tryptophan [L-tryptophan zwitterion] (outside): CHEBI:57912; formula C11H12N2O2, charge 0; SMILES [NH3+][C@@H](Cc1c[nH]c2ccccc12)C(=O)[O-]
Reaction SMILES (left to right): NC1=C(O)C=CC=C1C(=O)C[C@H]([NH3+])C(=O)[O-].[NH3+][C@@H](CC1=CNC2=C1C=CC=C2)C(=O)[O-]>>NC1=C(O)C=CC=C1C(=O)C[C@H]([NH3+])C(=O)[O-].[NH3+][C@@H](CC1=CNC2=C1C=CC=C2)C(=O)[O-]
Status: approved, transport across a membrane, chemically balanced.

Enzymes curated in Swiss-Prot (4 proteins, 4 organisms):
- Homo sapiens (Human): SLC7A5, Large neutral amino acids transporter small subunit 1 (Q01650; experimental; PMID:17896864)
- Mus musculus (Mouse): Slc7a5, Large neutral amino acids transporter small subunit 1 (Q9Z127; by similarity)
- Oryctolagus cuniculus (Rabbit): SLC7A5, Large neutral amino acids transporter small subunit 1 (Q7YQK4; by similarity)
- Rattus norvegicus (Rat): Slc7a5, Large neutral amino acids transporter small subunit 1 (Q63016; by similarity)

Literature: PMID:17896864
